A logical model

 AR_ERG, mTORC1}; level 1 if active inputs are exactly {E2F1, JUN, TCF}; level 1 if active inputs are exactly {E2F1, JUN, TCF, mTORC1}; level 1 if active inputs are exactly {E2F1, JUN, TCF, AR_ERG}; level 1 if active inputs are exactly {E2F1, JUN, TCF, AR_ERG, mTORC1}; level 1 if active inputs are exactly {E2F1, JUN, SHH}; level 1 if active inputs are exactly {E2F1, JUN, SHH, mTORC1}; level 1 if active inputs are exactly {E2F1, JUN, SHH, AR_ERG}; level 1 if active inputs are exactly {E2F1, JUN, SHH, AR_ERG, mTORC1}; level 1 if active inputs are exactly {E2F1, JUN, SHH, TCF}; level 1 if active inputs are exactly {E2F1, JUN, SHH, TCF, mTORC1}; level 1 if active inputs are exactly {E2F1, JUN, SHH, TCF, AR_ERG}; level 1 if active inputs are exactly {E2F1, JUN, SHH, TCF, AR_ERG, mTORC1}; level 1 if active inputs are exactly {E2F1, JUN, p38}; level 1 if active inputs are exactly {E2F1, JUN, p38, mTORC1}; level 1 if active inputs are exactly {E2F1, JUN, p38, AR_ERG}; level 1 if active inputs are exactly {E2F1, JUN, p38, AR_ERG, mTORC1}; level 1 if active inputs are exactly {E2F1, JUN, p38, TCF}; level 1 if active inputs are exactly {E2F1, JUN, p38, TCF, mTORC1}; level 1 if active inputs are exactly {E2F1, JUN, p38, TCF, AR_ERG}; level 1 if active inputs are exactly {E2F1, JUN, p38, TCF, AR_ERG, mTORC1}; level 1 if active inputs are exactly {E2F1, JUN, p38, SHH}; level 1 if active inputs are exactly {E2F1, JUN, p38, SHH, mTORC1}; level 1 if active inputs are exactly {E2F1, JUN, p38, SHH, AR_ERG}; level 1 if active inputs are exactly {E2F1, JUN, p38, SHH, AR_ERG, mTORC1}; level 1 if active inputs are exactly {E2F1, JUN, p38, SHH, TCF}; level 1 if active inputs are exactly {E2F1, JUN, p38, SHH, TCF, mTORC1}; level 1 if active inputs are exactly {E2F1, JUN, p38, SHH, TCF, AR_ERG}; level 1 if active inputs are exactly {E2F1, JUN, p38, SHH, TCF, AR_ERG, mTORC1}; level 1 if active inputs are exactly {E2F1, JUN, NF_kB}; level 1 if active inputs are exactly {E2F1, JUN, NF_kB, mTORC1}; level 1 if active inputs are exactly {E2F1, JUN, NF_kB, AR_ERG}; level 1 if active inputs are exactly {E2F1, JUN, NF_kB, AR_ERG, mTORC1}; level 1 if active inputs are exactly {E2F1, JUN, NF_kB, TCF}; level 1 if active inputs are exactly {E2F1, JUN, NF_kB, TCF, mTORC1}; level 1 if active inputs are exactly {E2F1, JUN, NF_kB, TCF, AR_ERG}; level 1 if active inputs are exactly {E2F1, JUN, NF_kB, TCF, AR_ERG, mTORC1}; level 1 if active inputs are exactly {E2F1, JUN, NF_kB, SHH}; level 1 if active inputs are exactly {E2F1, JUN, NF_kB, SHH, mTORC1}; level 1 if active inputs are exactly {E2F1, JUN, NF_kB, SHH, AR_ERG}; level 1 if active inputs are exactly {E2F1, JUN, NF_kB, SHH, AR_ERG, mTORC1}; level 1 if active inputs are exactly {E2F1, JUN, NF_kB, SHH, TCF}; level 1 if active inputs are exactly {E2F1, JUN, NF_kB, SHH, TCF, mTORC1}; level 1 if active inputs are exactly {E2F1, JUN, NF_kB, SHH, TCF, AR_ERG}; level 1 if active inputs are exactly {E2F1, JUN, NF_kB, SHH, TCF, AR_ERG, mTORC1}; level 1 if active inputs are exactly {E2F1, JUN, NF_kB, p38}; level 1 if active inputs are exactly {E2F1, JUN, NF_kB, p38, mTORC1}; level 1 if active inputs are exactly {E2F1, JUN, NF_kB, p38, AR_ERG}; level 1 if active inputs are exactly {E2F1, JUN, NF_kB, p38, AR_ERG, mTORC1}; level 1 if active inputs are exactly {E2F1, JUN, NF_kB, p38, TCF}; level 1 if active inputs are exactly {E2F1, JUN, NF_kB, p38, TCF, mTORC1}; level 1 if active inputs are exactly {E2F1, JUN, NF_kB, p38, TCF, AR_ERG}; level 1 if active inputs are exactly {E2F1, JUN, NF_kB, p38, TCF, AR_ERG, mTORC1}; level 1 if active inputs are exactly {E2F1, JUN, NF_kB, p38, SHH}; level 1 if active inputs are exactly {E2F1, JUN, NF_kB, p38, SHH, mTORC1}; level 1 if active inputs are exactly {E2F1, JUN, NF_kB, p38, SHH, AR_ERG}; level 1 if active inputs are exactly {E2F1, JUN, NF_kB, p38, SHH, AR_ERG, mTORC1}; level 1 if active inputs are exactly {E2F1, JUN, NF_kB, p38, SHH, TCF}; level 1 if active inputs are exactly {E2F1, JUN, NF_kB, p38, SHH, TCF, mTORC1}; level 1 if active inputs are exactly {E2F1, JUN, NF_kB, p38, SHH, TCF, AR_ERG}; level 1 if active inputs are exactly {E2F1, JUN, NF_kB, p38, SHH, TCF, AR_ERG, mTORC1}; level 1 if active inputs are exactly {E2F1, JUN, GLI}; level 1 if active inputs are exactly {E2F1, JUN, GLI, mTORC1}; level 1 if active inputs are exactly {E2F1, JUN, GLI, AR_ERG}; level 1 if active inputs are exactly {E2F1, JUN, GLI, AR_ERG, mTORC1}; level 1 if active inputs are exactly {E2F1, JUN, GLI, TCF}; level 1 if active inputs are exactly {E2F1, JUN, GLI, TCF, mTORC1}; level 1 if active inputs are exactly {E2F1, JUN, GLI, TCF, AR_ERG}; level 1 if active inputs are exactly {E2F1, JUN, GLI, TCF, AR_ERG, mTORC1}; level 1 if active inputs are exactly {E2F1, JUN, GLI, SHH}; level 1 if active inputs are exactly {E2F1, JUN, GLI, SHH, mTORC1}; level 1 if active inputs are exactly {E2F1, JUN, GLI, SHH, AR_ERG}; level 1 if active inputs are exactly {E2F1, JUN, GLI, SHH, AR_ERG, mTORC1}; level 1 if active inputs are exactly {E2F1, JUN, GLI, SHH, TCF}; level 1 if active inputs are exactly {E2F1, JUN, GLI, SHH, TCF, mTORC1}; level 1 if active inputs are exactly {E2F1, JUN, GLI, SHH, TCF, AR_ERG}; level 1 if active inputs are exactly {E2F1, JUN, GLI, SHH, TCF, AR_ERG, mTORC1}; level 1 if active inputs are exactly {E2F1, JUN, GLI, p38}; level 1 if active inputs are exactly {E2F1, JUN, GLI, p38, mTORC1}; level 1 if active inputs are exactly {E2F1, JUN, GLI, p38, AR_ERG}; level 1 if active inputs are exactly {E2F1, JUN, GLI, p38, AR_ERG, mTORC1}; level 1 if active inputs are exactly {E2F1, JUN, GLI, p38, TCF}; level 1 if active inputs are exactly {E2F1, JUN, GLI, p38, TCF, mTORC1}; level 1 if active inputs are exactly {E2F1, JUN, GLI, p38, TCF, AR_ERG}; level 1 if active inputs are exactly {E2F1, JUN, GLI, p38, TCF, AR_ERG, mTORC1}; level 1 if active inputs are exactly {E2F1, JUN, GLI, p38, SHH}; level 1 if active inputs are exactly {E2F1, JUN, GLI, p38, SHH, mTORC1}; level 1 if active inputs are exactly {E2F1, JUN, GLI, p38, SHH, AR_ERG}; level 1 if active inputs are exactly {E2F1, JUN, GLI, p38, SHH, AR_ERG, mTORC1}; level 1 if active inputs are exactly {E2F1, JUN, GLI, p38, SHH, TCF}; level 1 if active inputs are exactly {E2F1, JUN, GLI, p38, SHH, TCF, mTORC1}; level 1 if active inputs are exactly {E2F1, JUN, GLI, p38, SHH, TCF, AR_ERG}; level 1 if active inputs are exactly {E2F1, JUN, GLI, p38, SHH, TCF, AR_ERG, mTORC1}; level 1 if active inputs are exactly {E2F1, JUN, GLI, NF_kB}; level 1 if active inputs are exactly {E2F1, JUN, GLI, NF_kB, mTORC1}; level 1 if active inputs are exactly {E2F1, JUN, GLI, NF_kB, AR_ERG}; level 1 if active inputs are exactly {E2F1, JUN, GLI, NF_kB, AR_ERG, mTORC1}; level 1 if active inputs are exactly {E2F1, JUN, GLI, NF_kB, TCF}; level 1 if active inputs are exactly {E2F1, JUN, GLI, NF_kB, TCF, mTORC1}; level 1 if active inputs are exactly {E2F1, JUN, GLI, NF_kB, TCF, AR_ERG}; level 1 if active inputs are exactly {E2F1, JUN, GLI, NF_kB, TCF, AR_ERG, mTORC1}; level 1 if active inputs are exactly {E2F1, JUN, GLI, NF_kB, SHH}; level 1 if active inputs are exactly {E2F1, JUN, GLI, NF_kB, SHH, mTORC1}; level 1 if active inputs are exactly {E2F1, JUN, GLI, NF_kB, SHH, AR_ERG}; level 1 if active inputs are exactly {E2F1, JUN, GLI, NF_kB, SHH, AR_ERG, mTORC1}; level 1 if active inputs are exactly {E2F1, JUN, GLI, NF_kB, SHH, TCF}; level 1 if active inputs are exactly {E2F1, JUN, GLI, NF_kB, SHH, TCF, mTORC1}; level 1 if active inputs are exactly {E2F1, JUN, GLI, NF_kB, SHH, TCF, AR_ERG}; level 1 if active inputs are exactly {E2F1, JUN, GLI, NF_kB, SHH, TCF, AR_ERG, mTORC1}; level 1 if active inputs are exactly {E2F1, JUN, GLI, NF_kB, p38}; level 1 if active inputs are exactly {E2F1, JUN, GLI, NF_kB, p38, mTORC1}; level 1 if active inputs are exactly {E2F1, JUN, GLI, NF_kB, p38, AR_ERG}; level 1 if active inputs are exactly {E2F1, JUN, GLI, NF_kB, p38, AR_ERG, mTORC1}; level 1 if active inputs are exactly {E2F1, JUN, GLI, NF_kB, p38, TCF}; level 1 if active inputs are exactly {E2F1, JUN, GLI, NF_kB, p38, TCF, mTORC1}; level 1 if active inputs are exactly {E2F1, JUN, GLI, NF_kB, p38, TCF, AR_ERG}; level 1 if active inputs are exactly {E2F1, JUN, GLI, NF_kB, p38, TCF, AR_ERG, mTORC1}; level 1 if active inputs are exactly {E2F1, JUN, GLI, NF_kB, p38, SHH}; level 1 if active inputs are exactly {E2F1, JUN, GLI, NF_kB, p38, SHH, mTORC1}; level 1 if active inputs are exactly {E2F1, JUN, GLI, NF_kB, p38, SHH, AR_ERG}; level 1 if active inputs are exactly {E2F1, JUN, GLI, NF_kB, p38, SHH, AR_ERG, mTORC1}; level 1 if active inputs are exactly {E2F1, JUN, GLI, NF_kB, p38, SHH, TCF}; level 1 if active inputs are exactly {E2F1, JUN, GLI, NF_kB, p38, SHH, TCF, mTORC1}; level 1 if active inputs are exactly {E2F1, JUN, GLI, NF_kB, p38, SHH, TCF, AR_ERG}; level 1 if active inputs are exactly {E2F1, JUN, GLI, NF_kB, p38, SHH, TCF, AR_ERG, mTORC1}; level 1 if active inputs are exactly {E2F1, FOS}; level 1 if active inputs are exactly {E2F1, FOS, mTORC1}; level 1 if active inputs are exactly {E2F1, FOS, AR_ERG}; level 1 if active inputs are exactly {E2F1, FOS, AR_ERG, mTORC1}; level 1 if active inputs are exactly {E2F1, FOS, TCF}; level 1 if active inputs are exactly {E2F1, FOS, TCF, mTORC1}; level 1 if active inputs are exactly {E2F1, FOS, TCF, AR_ERG}; level 1 if active inputs are exactly {E2F1, FOS, TCF, AR_ERG, mTORC1}; level 1 if active inputs are exactly {E2F1, FOS, SHH}; level 1 if active inputs are exactly {E2F1, FOS, SHH, mTORC1}; level 1 if active inputs are exactly {E2F1, FOS, SHH, AR_ERG}; level 1 if active inputs are exactly {E2F1, FOS, SHH, AR_ERG, mTORC1}; level 1 if active inputs are exactly {E2F1, FOS, SHH, TCF}; level 1 if active inputs are exactly {E2F1, FOS, SHH, TCF, mTORC1}; level 1 if active inputs are exactly {E2F1, FOS, SHH, TCF, AR_ERG}; level 1 if active inputs are exactly {E2F1, FOS, SHH, TCF, AR_ERG, mTORC1}; level 1 if active inputs are exactly {E2F1, FOS, p38}; level 1 if active inputs are exactly {E2F1, FOS, p38, mTORC1}; level 1 if active inputs are exactly {E2F1, FOS, p38, AR_ERG}; level 1 if active inputs are exactly {E2F1, FOS, p38, AR_ERG, mTORC1}; level 1 if active inputs are exactly {E2F1, FOS, p38, TCF}; level 1 if active inputs are exactly {E2F1, FOS, p38, TCF, mTORC1}; level 1 if active inputs are exactly {E2F1, FOS, p38, TCF, AR_ERG}; level 1 if active inputs are exactly {E2F1, FOS, p38, TCF, AR_ERG, mTORC1}; level 1 if active inputs are exactly {E2F1, FOS, p38, SHH}; level 1 if active inputs are exactly {E2F1, FOS, p38, SHH, mTORC1}; level 1 if active inputs are exactly {E2F1, FOS, p38, SHH, AR_ERG}; level 1 if active inputs are exactly {E2F1, FOS, p38, SHH, AR_ERG, mTORC1}; level 1 if active inputs are exactly {E2F1, FOS, p38, SHH, TCF}; level 1 if active inputs are exactly {E2F1, FOS, p38, SHH, TCF, mTORC1}; level 1 if active inputs are exactly {E2F1, FOS, p38, SHH, TCF, AR_ERG}; level 1 if active inputs are exactly {E2F1, FOS, p38, SHH, TCF, AR_ERG, mTORC1}; level 1 if active inputs are exactly {E2F1, FOS, NF_kB}; level 1 if active inputs are exactly {E2F1, FOS, NF_kB, mTORC1}; level 1 if active inputs are exactly {E2F1, FOS, NF_kB, AR_ERG}; level 1 if active inputs are exactly {E2F1, FOS, NF_kB, AR_ERG, mTORC1}; level 1 if active inputs are exactly {E2F1, FOS, NF_kB, TCF}; level 1 if active inputs are exactly {E2F1, FOS, NF_kB, TCF, mTORC1}; level 1 if active inputs are exactly {E2F1, FOS, NF_kB, TCF, AR_ERG}; level 1 if active inputs are exactly {E2F1, FOS, NF_kB, TCF, AR_ERG, mTORC1}; level 1 if active inputs are exactly {E2F1, FOS, NF_kB, SHH}; level 1 if active inputs are exactly {E2F1, FOS, NF_kB, SHH, mTORC1}; level 1 if active inputs are exactly {E2F1, FOS, NF_kB, SHH, AR_ERG}; level 1 if active inputs are exactly {E2F1, FOS, NF_kB, SHH, AR_ERG, mTORC1}; level 1 if active inputs are exactly {E2F1, FOS, NF_kB, SHH, TCF}; level 1 if active inputs are exactly {E2F1, FOS, NF_kB, SHH, TCF, mTORC1}; level 1 if active inputs are exactly {E2F1, FOS, NF_kB, SHH, TCF, AR_ERG}; level 1 if active inputs are exactly {E2F1, FOS, NF_kB, SHH, TCF, AR_ERG, mTORC1}; level 1 if active inputs are exactly {E2F1, FOS, NF_kB, p38}; level 1 if active inputs are exactly {E2F1, FOS, NF_kB, p38, mTORC1}; level 1 if active inputs are exactly {E2F1, FOS, NF_kB, p38, AR_ERG}; level 1 if active inputs are exactly {E2F1, FOS, NF_kB, p38, AR_ERG, mTORC1}; level 1 if active inputs are exactly {E2F1, FOS, NF_kB, p38, TCF}; level 1 if active inputs are exactly {E2F1, FOS, NF_kB, p38, TCF, mTORC1}; level 1 if active inputs are exactly {E2F1, FOS, NF_kB, p38, TCF, AR_ERG}; level 1 if active inputs are exactly {E2F1, FOS, NF_kB, p38, TCF, AR_ERG, mTORC1}; level 1 if active inputs are exactly {E2F1, FOS, NF_kB, p38, SHH}; level 1 if active inputs are exactly {E2F1, FOS, NF_kB, p38, SHH, mTORC1}; level 1 if active inputs are exactly {E2F1, FOS, NF_kB, p38, SHH, AR_ERG}; level 1 if active inputs are exactly {E2F1, FOS, NF_kB, p38, SHH, AR_ERG, mTORC1}; level 1 if active inputs are exactly {E2F1, FOS, NF_kB, p38, SHH, TCF}; level 1 if active inputs are exactly {E2F1, FOS, NF_kB, p38, SHH, TCF, mTORC1}; level 1 if active inputs are exactly {E2F1, FOS, NF_kB, p38, SHH, TCF, AR_ERG}; level 1 if active inputs are exactly {E2F1, FOS, NF_kB, p38, SHH, TCF, AR_ERG, mTORC1}; level 1 if active inputs are exactly {E2F1, FOS, GLI}; level 1 if active inputs are exactly {E2F1, FOS, GLI, mTORC1}; level 1 if active inputs are exactly {E2F1, FOS, GLI, AR_ERG}; level 1 if active inputs are exactly {E2F1, FOS, GLI, AR_ERG, mTORC1}; level 1 if active inputs are exactly {E2F1, FOS, GLI, TCF}; level 1 if active inputs are exactly {E2F1, FOS, GLI, TCF, mTORC1}; level 1 if active inputs are exactly {E2F1, FOS, GLI, TCF, AR_ERG}; level 1 if active inputs are exactly {E2F1, FOS, GLI, TCF, AR_ERG, mTORC1}; level 1 if active inputs are exactly {E2F1, FOS, GLI, SHH}; level 1 if active inputs are exactly {E2F1, FOS, GLI, SHH, mTORC1}; level 1 if active inputs are exactly {E2F1, FOS, GLI, SHH, AR_ERG}; level 1 if active inputs are exactly {E2F1, FOS, GLI, SHH, AR_ERG, mTORC1}; level 1 if active inputs are exactly {E2F1, FOS, GLI, SHH, TCF}; level 1 if active inputs are exactly {E2F1, FOS, GLI, SHH, TCF, mTORC1}; level 1 if active inputs are exactly {E2F1, FOS, GLI, SHH, TCF, AR_ERG}; level 1 if active inputs are exactly {E2F1, FOS, GLI, SHH, TCF, AR_ERG, mTORC1}; level 1 if active inputs are exactly {E2F1, FOS, GLI, p38}; level 1 if active inputs are exactly {E2F1, FOS, GLI, p38, mTORC1}; level 1 if active inputs are exactly {E2F1, FOS, GLI, p38, AR_ERG}; level 1 if active inputs are exactly {E2F1, FOS, GLI, p38, AR_ERG, mTORC1}; level 1 if active inputs are exactly {E2F1, FOS, GLI, p38, TCF}; level 1 if active inputs are exactly {E2F1, FOS, GLI, p38, TCF, mTORC1}; level 1 if active inputs are exactly {E2F1, FOS, GLI, p38, TCF, AR_ERG}; level 1 if active inputs are exactly {E2F1, FOS, GLI, p38, TCF, AR_ERG, mTORC1}; level 1 if active inputs are exactly {E2F1, FOS, GLI, p38, SHH}; level 1 if active inputs are exactly {E2F1, FOS, GLI, p38, SHH, mTORC1}; level 1 if active inputs are exactly {E2F1, FOS, GLI, p38, SHH, AR_ERG}; level 1 if active inputs are exactly {E2F1, FOS, GLI, p38, SHH, AR_ERG, mTORC1}; level 1 if active inputs are exactly {E2F1, FOS, GLI, p38, SHH, TCF}; level 1 if active inputs are exactly {E2F1, FOS, GLI, p38, SHH, TCF, mTORC1}; level 1 if active inputs are exactly {E2F1, FOS, GLI, p38, SHH, TCF, AR_ERG}; level 1 if active inputs are exactly {E2F1, FOS, GLI, p38, SHH, TCF, AR_ERG, mTORC1}; level 1 if active inputs are exactly {E2F1, FOS, GLI, NF_kB}; level 1 if active inputs are exactly {E2F1, FOS, GLI, NF_kB, mTORC1}; level 1 if active inputs are exactly {E2F1, FOS, GLI, NF_kB, AR_ERG}; level 1 if active inputs are exactly {E2F1, FOS, GLI, NF_kB, AR_ERG, mTORC1}; level 1 if active inputs are exactly {E2F1, FOS, GLI, NF_kB, TCF}; level 1 if active inputs are exactly {E2F1, FOS, GLI, NF_kB, TCF, mTORC1}; level 1 if active inputs are exactly {E2F1, FOS, GLI, NF_kB, TCF, AR_ERG}; level 1 if active inputs are exactly {E2F1, FOS, GLI, NF_kB, TCF, AR_ERG, mTORC1}; level 1 if active inputs are exactly {E2F1, FOS, GLI, NF_kB, SHH}; level 1 if active inputs are exactly {E2F1, FOS, GLI, NF_kB, SHH, mTORC1}; level 1 if active inputs are exactly {E2F1, FOS, GLI, NF_kB, SHH, AR_ERG}; level 1 if active inputs are exactly {E2F1, FOS, GLI, NF_kB, SHH, AR_ERG, mTORC1}; level 1 if active inputs are exactly {E2F1, FOS, GLI, NF_kB, SHH, TCF}; level 1 if active inputs are exactly {E2F1, FOS, GLI, NF_kB, SHH, TCF, mTORC1}; level 1 if active inputs are exactly {E2F1, FOS, GLI, NF_kB, SHH, TCF, AR_ERG}; level 1 if active inputs are exactly {E2F1, FOS, GLI, NF_kB, SHH, TCF, AR_ERG, mTORC1}; level 1 if active inputs are exactly {E2F1, FOS, GLI, NF_kB, p38}; level 1 if active inputs are exactly {E2F1, FOS, GLI, NF_kB, p38, mTORC1}; level 1 if active inputs are exactly {E2F1, FOS, GLI, NF_kB, p38, AR_ERG}; level 1 if active inputs are exactly {E2F1, FOS, GLI, NF_kB, p38, AR_ERG, mTORC1}; level 1 if active inputs are exactly {E2F1, FOS, GLI, NF_kB, p38, TCF}; level 1 if active inputs are exactly {E2F1, FOS, GLI, NF_kB, p38, TCF, mTORC1}; level 1 if active inputs are exactly {E2F1, FOS, GLI, NF_kB, p38, TCF, AR_ERG}; level 1 if active inputs are exactly {E2F1, FOS, GLI, NF_kB, p38, TCF, AR_ERG, mTORC1}; level 1 if active inputs are exactly {E2F1, FOS, GLI, NF_kB, p38, SHH}; level 1 if active inputs are exactly {E2F1, FOS, GLI, NF_kB, p38, SHH, mTORC1}; level 1 if active inputs are exactly {E2F1, FOS, GLI, NF_kB, p38, SHH, AR_ERG}; level 1 if active inputs are exactly {E2F1, FOS, GLI, NF_kB, p38, SHH, AR_ERG, mTORC1}; level 1 if active inputs are exactly {E2F1, FOS, GLI, NF_kB, p38, SHH, TCF}; level 1 if active inputs are exactly {E2F1, FOS, GLI, NF_kB, p38, SHH, TCF, mTORC1}; level 1 if active inputs are exactly {E2F1, FOS, GLI, NF_kB, p38, SHH, TCF, AR_ERG}; level 1 if active inputs are exactly {E2F1, FOS, GLI, NF_kB, p38, SHH, TCF, AR_ERG, mTORC1}; level 1 if active inputs are exactly {E2F1, FOS, JUN}; level 1 if active inputs are exactly {E2F1, FOS, JUN, mTORC1}; level 1 if active inputs are exactly {E2F1, FOS, JUN, AR_ERG}; level 1 if active inputs are exactly {E2F1, FOS, JUN, AR_ERG, mTORC1}; level 1 if active inputs are exactly {E2F1, FOS, JUN, TCF}; level 1 if active inputs are exactly {E2F1, FOS, JUN, TCF, mTORC1}; level 1 if active inputs are exactly {E2F1, FOS, JUN, TCF, AR_ERG}; level 1 if active inputs are exactly {E2F1, FOS, JUN, TCF, AR_ERG, mTORC1}; level 1 if active inputs are exactly {E2F1, FOS, JUN, SHH}; level 1 if active inputs are exactly {E2F1, FOS, JUN, SHH, mTORC1}; level 1 if active inputs are exactly {E2F1, FOS, JUN, SHH, AR_ERG}; level 1 if active inputs are exactly {E2F1, FOS, JUN, SHH, AR_ERG, mTORC1}; level 1 if active inputs are exactly {E2F1, FOS, JUN, SHH, TCF}; level 1 if active inputs are exactly {E2F1, FOS, JUN, SHH, TCF, mTORC1}; level 1 if active inputs are exactly {E2F1, FOS, JUN, SHH, TCF, AR_ERG}; level 1 if active inputs are exactly {E2F1, FOS, JUN, SHH, TCF, AR_ERG, mTORC1}; level 1 if active inputs are exactly {E2F1, FOS, JUN, p38}; level 1 if active inputs are exactly {E2F1, FOS, JUN, p38, mTORC1}; level 1 if active inputs are exactly {E2F1, FOS, JUN, p38, AR_ERG}; level 1 if active inputs are exactly {E2F1, FOS, JUN, p38, AR_ERG, mTORC1}; level 1 if active inputs are exactly {E2F1, FOS, JUN, p38, TCF}; level 1 if active inputs are exactly {E2F1, FOS, JUN, p38, TCF, mTORC1}; level 1 if active inputs are exactly {E2F1, FOS, JUN, p38, TCF, AR_ERG}; level 1 if active inputs are exactly {E2F1, FOS, JUN, p38, TCF, AR_ERG, mTORC1}; level 1 if active inputs are exactly {E2F1, FOS, JUN, p38, SHH}; level 1 if active inputs are exactly {E2F1, FOS, JUN, p38, SHH, mTORC1}; level 1 if active inputs are exactly {E2F1, FOS, JUN, p38, SHH, AR_ERG}; level 1 if active inputs are exactly {E2F1, FOS

This is defaultID (GINsim logical model, repository sybila/biodivine-boolean-models). (part 9 of 16)